Automatic matches of the figure's words to Homo sapiens gene names (unchecked): NPY5R, LEPR, NPY, AGRP, PCSK1, PCSK2, POMC, MC3R, MC4R
Automatic matches of the figure's words to Mus musculus gene names (unchecked): Npy5r, Lepr, Npy, Agrp, Pcsk1, Pcsk2, Pomc, Mc3r, Mc4r

Caption: Hypothalamic leptin-melanocortin system. The first in the cascade is the anorexigenic hormone leptin, whose blood level corresponds to the mass of white adipose tissue and which acts as a leptin receptor (LEPR) agonist. LEPR is further linked to differential neuronal involvement of neuropeptide Y (NPY)/agouti-related neuropeptide (AgRP) and proopiomelanocortin (POMC), with no inhibition by NPY/AgRP, POMC, on the other hand, [via its proprotein convertase subtilisin/kexin type 1/2 (PCSK1/2) cleavage activity] stimulates the melanocortin-4 receptor (MC4R) and the melanocortin-3 receptor (MC3R), ultimately leading to increased energy expenditure and decreased satiety.
Paper: Heterozygous Genetic Variants in Autosomal Recessive Genes of the Leptin-Melanocortin Signalling Pathway Are Associated With the Development of Childhood Obesity. Robert Šket, et al. Front Endocrinol (Lausanne). 2022;13:832911. PMC9105721, F1
Pathway figure: Heterozygous Genetic Variants in Autosomal Recessive Genes of the Leptin-Melanocortin Signalling Pathway Are Associated With the Development of Childhood Obesity
